salicylate degradation II (MetaCyc pathway; reactions matched in BKMS-react)

1. salicylate + NADH + H+ + O2 = 2,5-dihydroxybenzoate + NAD+ + H2O
   enzyme: salicylate 5-hydroxylase (EC 1.14.13.172)
   note: NADPH (see R07710); natural substrates
   ids: KEGG R07709; MetaCyc RXN-10446; BRENDA BR50516
Gene names in square brackets are Swiss-Prot proteins with that EC number.